Pathway figure: Integrin Crosstalk and Its Effect on the Biological Functions of the Trabecular Meshwork/Schlemm’s Canal
Paper: Integrin Crosstalk and Its Effect on the Biological Functions of the Trabecular Meshwork/Schlemm’s Canal. Jennifer A. Faralli, et al. Front Cell Dev Biol. 2022;10:886702. PMC9099149, F1
Automatic matches of the figure's words to Homo sapiens gene names (unchecked): SRC, RHOA, TRIO, RAC1, TIAM1
Automatic matches of the figure's words to Mus musculus gene names (unchecked): Src, fa, Rhoa, Trio, Rac1, Tiam1

Caption: Role of activated αvβ3 integrin in TM cells. (A) The active conformation of αvβ3 integrin can be triggered by a process called outside-in signaling in which an ECM ligand binds to the extracellular domain of the heterodimer and triggers the upright conformation. Alternatively, a process called inside-out signaling can induce the active conformation. This happens when a secondary signaling pathway triggers the binding of cytoplasmic proteins (orange oval) to the cytoplasmic tails of the integrin causing the cytoplasmic tails to separate and the heterodimer to assume an upright conformation. (B) During the early stages of focal adhesion (FA) formation, actin filaments are generated when activated αvβ3 integrin signaling recruits GEF-H1, RhoA and the Rho effector mDía to nascent FAs. Stress fibers in FAs are then formed when signaling from α5β1 integrins recruit RhoA and Rho kinase (ROCK) to the FA and myosin is activated and binds to actin filaments. (C) Cooperative crosstalk between activated αvβ3 and β1 integrins forms CLANs. αvβ3 integrins utilize Src kinase to help recruit the GEF Trio and Rac1 to FAs while β1 integrins utilize Src kinase and PI3-kinase. The question mark in the α subunit indicates that α1, α2, α4, or α5 integrin subunits may be involved. (D) Transdominant crosstalk between αvβ3 and αvβ5 integrins inhibits αvβ5 integrin-mediated phagocytosis which involves the GEF Tiam1 and Rac1. αvβ3 integrin inhibits this process presumably because it prevents αvβ5 integrin from using Rac1 to form the branched actin structure used to form a phagocytic cup. (E) Upon binding of soluble fibronectin to α5β1 integrins (Step1), cooperative signaling between αvβ3 and α5β1 integrins in FAs creates the RhoA-mediated contractility needed for fibronectin fibrillogenesis (; ). While αvβ3 integrins remain in FAs, presumably to help anchor stress fibers, α5β1 integrins are translocated out of FAs by contractile forces into fibrillar adhesions (Step2). This α5β1 translocation promotes the stretching of the fibronectin dimer which exposes fibronectin-fibronectin binding sites involved in fibronectin fibrillogenesis.
